ModelSEED biochemistry: compounds

Jujuboside C (cpd19288): formula C59H96O27, charge 0, mass 1236.0; SMILES CC(C)=C[C@H]1C[C@](C)(O)[C@@H]2[C@H]3CC[C@@H]4[C@@]5(C)CC[C@H](O[C@@H]6OC[C@H](O)[C@H](O[C@@H]7O[C@H](CO[C@@H]8O[C@H](CO)[C@@H](O)[C@H](O)[C@H]8O)[C@@H](O)[C@H](O)[C@H]7O[C@@H]7O[C@H](CO)[C@@H](O)[C@H](O)[C@H]7O)[C@H]6O[C@@H]6O[C@@H](C)[C@H](O)[C@@H](O)[C@H]6O)C(C)(C)[C@@H]5CC[C@@]4(C)[C@@]34CO[C@@]2(C4)O1; InChIKey GZXHBOYNBUVMSN-YHGAVMBVSA-N; KEGG C17833, G12631
Spinosin (cpd19289): formula C28H31O15, charge -1, mass 608.0; SMILES COc1cc2oc(-c3ccc(O)cc3)cc(=O)c2c([O-])c1[C@@H]1O[C@H](CO)[C@@H](O)[C@H](O)[C@H]1O[C@@H]1O[C@H](CO)[C@@H](O)[C@H](O)[C@H]1O; InChIKey VGGSULWDCMWZPO-ODEMIOGVSA-M; KEGG C17834
Swertisin (cpd19290): formula C22H21O10, charge -1, mass 446.0; SMILES COc1cc2oc(-c3ccc(O)cc3)cc(=O)c2c([O-])c1[C@@H]1O[C@H](CO)[C@@H](O)[C@H](O)[C@H]1O; InChIKey ABRULANJVVJLFI-DGHBBABESA-M; KEGG C17835
6''-Feruloylspinosin (cpd19291): formula C38H39O18, charge -1, mass 784.0; SMILES COc1cc(/C=C/C(=O)OC[C@H]2O[C@@H](O[C@@H]3[C@@H](O)[C@H](O)[C@@H](CO)O[C@H]3c3c(OC)cc4oc(-c5ccc(O)cc5)cc(=O)c4c3[O-])[C@H](O)[C@@H](O)[C@@H]2O)ccc1O; InChIKey WZAXZHIVHPRTIU-IHIXZLSHSA-M; KEGG C17836
Isospinosin (cpd19292): formula C28H32O15, charge 0, mass 608.0; SMILES COc1cc(O)c2c(=O)cc(-c3ccc(O)cc3)oc2c1[C@@H]1O[C@H](CO)[C@@H](O)[C@H](O)[C@H]1O[C@@H]1O[C@H](CO)[C@@H](O)[C@H](O)[C@H]1O; InChIKey XSAFLFYGYGKUKQ-QGTQAJIUSA-N; KEGG C17837
Visamminol (cpd19293): formula C15H15O5, charge -1, mass 276.0; SMILES Cc1cc(=O)c2c([O-])c3c(cc2o1)OC(C(C)(C)O)C3; InChIKey LJSWMDKKEBOERP-UHFFFAOYSA-M; KEGG C17838
Terrestriamide (cpd19294): formula C18H17NO5, charge 0, mass 327.0; SMILES COc1cc(/C=C/C(=O)NCC(=O)c2ccc(O)cc2)ccc1O; InChIKey QIPDEXHJCVHMKQ-YCRREMRBSA-N; KEGG C17839
Dahurinol (cpd19295): formula C30H48O5, charge 0, mass 488.0; SMILES C[C@@H]1C[C@H]([C@@H](O)C(C)(C)O)O[C@H]2C(=O)[C@@]3(C)[C@@H]4CC[C@H]5C(C)(C)[C@@H](O)CC[C@@]56C[C@@]46CC[C@]3(C)[C@@H]12; InChIKey TVFYDIBVHPZYML-PIHBKODKSA-N; KEGG C17841
Acerinol (cpd19296): formula C30H46O5, charge 0, mass 486.0; SMILES C[C@@H]1C[C@H]2O[C@]3(O[C@@H]2C(C)(C)O)[C@H]1[C@@]1(C)CCC2=C(CC[C@H]4C(C)(C)[C@H]5CC[C@@]4(C2)O5)[C@]1(C)[C@H]3O; InChIKey QSMBCFYTBUXTGE-HMWXGSHOSA-N; KEGG C17842
(+)-Demethoxyaschantin (cpd19297): formula C21H22O6, charge 0, mass 370.0; SMILES COc1ccc([C@H]2OC[C@H]3[C@@H]2CO[C@@H]3c2ccc3c(c2)OCO3)cc1OC; InChIKey AWOGQCSIVCQXBT-VUEDXXQZSA-N; KEGG C17844
(+)-Aschantin (cpd19298): formula C22H24O7, charge 0, mass 400.0; SMILES COc1cc([C@H]2OC[C@H]3[C@@H]2CO[C@@H]3c2ccc3c(c2)OCO3)cc(OC)c1OC; InChIKey ONDWGDNAFRAXCN-VUEDXXQZSA-N; KEGG C17845
alpha-Asaron (cpd19299): formula C12H16O3, charge 0, mass 208.0; SMILES C/C=C/c1cc(OC)c(OC)cc1OC; InChIKey RKFAZBXYICVSKP-AATRIKPKSA-N; KEGG C17846
Magnosalin (cpd19300): formula C24H32O6, charge 0, mass 416.0; SMILES COc1cc(OC)c([C@@H]2[C@H](C)[C@@H](C)[C@H]2c2cc(OC)c(OC)cc2OC)cc1OC; InChIKey WCERJEZPIONOJU-LHEXPUQLSA-N; KEGG C17847
Biondinin A (cpd19301): formula C21H26O6, charge 0, mass 374.0; SMILES COc1cc2c(cc1O)C(CO)C(c1ccc(OC)c(OC)c1)OCCC2; InChIKey WEHBLBCFYOXDFI-UHFFFAOYSA-N; KEGG C17848
Biondinin B (cpd19302): formula C22H28O7, charge 0, mass 404.0; SMILES COc1ccc(C(O)C2COC(c3ccc(OC)c(OC)c3)C2CO)cc1OC; InChIKey YHXRGUWLQJECEW-UHFFFAOYSA-N; KEGG C17849
Biondinin C (cpd19303): formula C19H24O3, charge 0, mass 300.0; SMILES CC1(C)[C@@H]2CC[C@@]1(C)[C@@H](OC(=O)/C=C/c1ccc(O)cc1)C2; InChIKey QDCGSCBAIQIGDY-SFTFJGOJSA-N; KEGG C17850
Biondinin D (cpd19304): formula C19H24O3, charge 0, mass 300.0; SMILES CC1(C)[C@H]2CC[C@]1(C)[C@H](OC(=O)/C=C\c1ccc(O)cc1)C2; InChIKey QDCGSCBAIQIGDY-RGLYEPCHSA-N; KEGG C17851
Biondinin E (cpd19305): formula C23H30O7, charge 0, mass 418.0; SMILES COc1ccc(C(OC)C2COC(c3ccc(OC)c(OC)c3)C2CO)cc1OC; InChIKey YXUCYRZBYKYWRG-UHFFFAOYSA-N; KEGG C17852
Senkyunolide (cpd19306): formula C12H16O2, charge 0, mass 192.0; SMILES CCCC[C@@H]1OC(=O)C2=C1CCC=C2; InChIKey ZPIKVDODKLJKIN-NSHDSACASA-N; KEGG C17853
Butylphthalide (cpd19307): formula C12H14O2, charge 0, mass 190.0; SMILES CCCCC1OC(=O)c2ccccc21; InChIKey HJXMNVQARNZTEE-UHFFFAOYSA-N; KEGG C17854
Coniferyl ferulate (cpd19308): formula C20H20O6, charge 0, mass 356.0; SMILES COc1cc(/C=C/COC(=O)/C=C/c2ccc(O)c(OC)c2)ccc1O; InChIKey PGLIMMMHQDNVRS-YZQQHVNFSA-N; KEGG C17855
Atractylodinol (cpd19309): formula C13H10O2, charge 0, mass 198.0; SMILES OC/C=C/C#CC#C/C=C/c1ccco1; InChIKey JPWHLNBWBPJJJN-PDTNFJSOSA-N; KEGG C17856
Acetylatractylodinol (cpd19310): formula C15H12O3, charge 0, mass 240.0; SMILES CC(=O)OC/C=C/C#CC#C/C=C/c1ccco1; InChIKey KQELYEKOTPXIHM-NBANWCDVSA-N; KEGG C17857
Atractyloside A (cpd19311): formula C21H36O10, charge 0, mass 448.0; SMILES CC(C)(O[C@@H]1O[C@H](CO)[C@@H](O)[C@H](O)[C@H]1O)[C@@H]1CC[C@](O)(CO)[C@H]2CC(=O)[C@@](C)(O)[C@@H]2C1; InChIKey QNBLVYVBWDIWDM-BSLJOXIBSA-N; KEGG C17858
Atractyloside B (cpd19312): formula C21H38O10, charge 0, mass 450.0; SMILES CC(C)(O[C@@H]1O[C@H](CO)[C@@H](O)[C@H](O)[C@H]1O)[C@@H]1CC[C@](O)(CO)[C@H]2C[C@H](O)[C@@](C)(O)[C@@H]2C1; InChIKey ZQIOVWYOYSNXID-PSWNBIAJSA-N; KEGG C17859
Atractyloside C (cpd19313): formula C21H36O7, charge 0, mass 400.0; SMILES C=C1C[C@H](O)C[C@]2(C)CC[C@@H](C(C)(C)O[C@@H]3O[C@H](CO)[C@@H](O)[C@H](O)[C@H]3O)C[C@@H]12; InChIKey SJMJJDCFAGFDRH-SZDWJZJPSA-N; KEGG C17860
Atractyloside D (cpd19314): formula C27H46O12, charge 0, mass 562.0; SMILES C=C1C[C@H](O[C@@H]2O[C@H](CO)[C@@H](O)[C@H](O)[C@H]2O)C[C@]2(C)CC[C@@H](C(C)(C)O[C@@H]3O[C@H](CO)[C@@H](O)[C@H](O)[C@H]3O)C[C@@H]12; InChIKey UPFPPGMSXLZFBF-YJLZBCFHSA-N; KEGG C17861
Atractyloside E (cpd19315): formula C32H54O16, charge 0, mass 694.0; SMILES C=C1C[C@H](O[C@@H]2O[C@H](CO[C@@H]3OC[C@](O)(CO)[C@H]3O)[C@@H](O)[C@H](O)[C@H]2O)C[C@]2(C)CC[C@@H](C(C)(C)O[C@@H]3O[C@H](CO)[C@@H](O)[C@H](O)[C@H]3O)C[C@@H]12; InChIKey QSTRBHATEJGVOL-VQNZKERUSA-N; KEGG C17862
Atractyloside F (cpd19316): formula C37H62O20, charge 0, mass 826.0; SMILES C=C1C[C@H](O[C@@H]2O[C@H](CO[C@@H]3OC[C@](O)(CO)[C@H]3O)[C@@H](O)[C@H](O)[C@H]2O)C[C@]2(C)CC[C@@H](C(C)(C)O[C@@H]3O[C@H](CO[C@@H]4OC[C@](O)(CO)[C@H]4O)[C@@H](O)[C@H](O)[C@H]3O)C[C@@H]12; InChIKey KMAVPTHWZHSHBW-XUEHSJMKSA-N; KEGG C17863
Atractyloside G (cpd19317): formula C21H36O8, charge 0, mass 416.0; SMILES C=C1[C@@H](O)[C@H](O)C[C@]2(C)CC[C@@H](C(C)(C)O[C@@H]3O[C@H](CO)[C@@H](O)[C@H](O)[C@H]3O)C[C@@H]12; InChIKey LDPAVRBHBSJMIE-ZHHGUSBESA-N; KEGG C17864
Atractyloside H (cpd19318): formula C32H54O17, charge 0, mass 710.0; SMILES C=C1[C@@H](O)[C@H](O[C@@H]2O[C@H](CO[C@@H]3OC[C@](O)(CO)[C@H]3O)[C@@H](O)[C@H](O)[C@H]2O)C[C@]2(C)CC[C@@H](C(C)(C)O[C@@H]3O[C@H](CO)[C@@H](O)[C@H](O)[C@H]3O)C[C@@H]12; InChIKey KEIGCVTZOHQJFD-HTWMAZIOSA-N; KEGG C17865
Atractyloside I (cpd19319): formula C27H44O13, charge 0, mass 576.0; SMILES CC1=C(O[C@@H]2O[C@H](CO)[C@@H](O)[C@H](O)[C@H]2O)C(=O)C[C@]2(C)CC[C@@H](C(C)(C)O[C@@H]3O[C@H](CO)[C@@H](O)[C@H](O)[C@H]3O)C[C@@H]12; InChIKey XMFJYFXSIKDRHJ-OJGKPVIHSA-N; KEGG C17866
Cyclomorusin (cpd19320): formula C25H22O6, charge 0, mass 418.0; SMILES CC(C)=CC1Oc2cc(O)ccc2-c2oc3c4c(cc(O)c3c(=O)c21)OC(C)(C)C=C4; InChIKey GDQXJMLXEYSICD-UHFFFAOYSA-N; KEGG C17867
Morusinol (cpd19321): formula C25H26O7, charge 0, mass 438.0; SMILES CC(C)(O)CCc1c(-c2ccc(O)cc2O)oc2c3c(cc(O)c2c1=O)OC(C)(C)C=C3; InChIKey AFOKZNPZDXHDHD-UHFFFAOYSA-N; synonyms Oxyhydromorusin; KEGG C17868
Sanggenon A (cpd19322): formula C25H24O7, charge 0, mass 436.0; SMILES CC(C)=CC[C@]12Oc3cc4c(c(O)c3C(=O)[C@@]1(O)Oc1cc(O)ccc12)C=CC(C)(C)O4; InChIKey WDKDKBZGSVJWSD-JWQCQUIFSA-N; KEGG C17869
Sanggenon B (cpd19323): formula C33H30O9, charge 0, mass 570.0; SMILES CC(C)=CCC12Oc3cc(O)ccc3C1(O)Oc1cc(O)c(C3=CC4(C)CC(C3)c3ccc(O)cc3O4)c(O)c1C2=O; InChIKey UIIUFSXWGFBRFW-UHFFFAOYSA-N; KEGG C17870
Sanggenon E (cpd19324): formula C45H43O12, charge -1, mass 776.0; SMILES CC(C)=CCc1c(O)ccc(C(=O)[C@@]2(c3ccc(O)cc3O)CC(C)=C[C@H](c3c([O-])cc4c(c3O)C(=O)C3(CC=C(C)C)Oc5cc(O)ccc5C3(O)O4)C2)c1O; InChIKey NJQZTHTXKPCAHD-VZJGELHKSA-M; KEGG C17871
Corynantheine (cpd19325): formula C22H27N2O3, charge 1, mass 366.0; SMILES C=C[C@H]1C[NH+]2CCc3c([nH]c4ccccc34)[C@@H]2C[C@@H]1/C(=C\OC)C(=O)OC; InChIKey TZUGIFAYWNNSAO-XPOGPMDLSA-O; KEGG C17872
Uncaric acid A (cpd19327): formula C20H22N2O4, charge 0, mass 354.0; SMILES C[C@H]1OC=C(C(=O)[O-])[C@H]2C[C@@H]3[NH+](CCC34C(=O)Nc3ccccc34)C[C@@H]21; InChIKey BLXUPISDXRFTCK-YBVRVHOBSA-N; KEGG C17874
Sedanonic acid lactone (cpd19328): formula C12H16O2, charge 0, mass 192.0; SMILES CCC/C=C1\OC(=O)C2=C1CCCC2; InChIKey YHOZXUUDDDOBKS-FLIBITNWSA-N; KEGG C17875
Dioxation (cpd19329): formula C12H26O6P2S4, charge 0, mass 456.0; SMILES CCOP(=S)(OCC)SC1OCCOC1SP(=S)(OCC)OCC; InChIKey VBKKVDGJXVOLNE-UHFFFAOYSA-N; KEGG C17877
Eucommiol (cpd19330): formula C9H16O4, charge 0, mass 188.0; SMILES OCC[C@@H]1C(CO)=C(CO)C[C@H]1O; InChIKey UALKMMWWGMFYEX-VXNVDRBHSA-N; KEGG C17878
Nigakinone (cpd19331): formula C15H9N2O3, charge -1, mass 266.0; SMILES COc1c([O-])c(=O)n2c3ccccc3c3ccnc1c32; InChIKey PGFKZUOYIFDMQJ-UHFFFAOYSA-M; KEGG C17879
Zhebeinine (cpd19332): formula C27H46NO3, charge 1, mass 431.0; SMILES C[C@@H]1CC[C@@H]2[NH+](C1)C[C@H]1[C@@H]3C[C@H]4[C@@H](C[C@H](O)[C@H]5C[C@@H](O)CC[C@@]54C)[C@@H]3CC[C@@H]1[C@]2(C)O; InChIKey IUKLSMSEHKDIIP-SWOAVMBCSA-O; KEGG C17881
Peiminoside (cpd19333): formula C33H56NO8, charge 1, mass 593.0; SMILES C[C@H]1CC[C@@H]2[NH+](C1)C[C@H]1[C@@H]3C[C@H]4[C@@H](C[C@H](O)[C@H]5C[C@@H](O[C@@H]6O[C@H](CO)[C@@H](O)[C@H](O)[C@H]6O)CC[C@@]54C)[C@@H]3CC[C@@H]1[C@]2(C)O; InChIKey HRUKKZDXKJUOSO-ZZKZGCOJSA-O; KEGG C17882
3beta-Hydroxyatractylon (cpd19335): formula C15H20O2, charge 0, mass 232.0; SMILES C=C1[C@@H](O)CC[C@]2(C)Cc3occ(C)c3C[C@@H]12; InChIKey HNLZDVOBUHDCLO-KCQAQPDRSA-N; KEGG C17884
Atractylenolide I (cpd19336): formula C15H18O2, charge 0, mass 230.0; SMILES C=C1CCC[C@]2(C)C=C3OC(=O)C(C)=C3C[C@@H]12; InChIKey ZTVSGQPHMUYCRS-SWLSCSKDSA-N; KEGG C17885
Atractylenolide II (cpd19337): formula C15H20O2, charge 0, mass 232.0; SMILES C=C1CCC[C@]2(C)C[C@@H]3OC(=O)C(C)=C3C[C@@H]12; InChIKey OQYBLUDOOFOBPO-KCQAQPDRSA-N; KEGG C17886
Atractylenolide III (cpd19338): formula C15H20O3, charge 0, mass 248.0; SMILES C=C1CCC[C@]2(C)C[C@]3(O)OC(=O)C(C)=C3C[C@@H]12; InChIKey FBMORZZOJSDNRQ-GLQYFDAESA-N; KEGG C17887
Eriojaposide A (cpd19339): formula C24H38O11, charge 0, mass 502.0; SMILES CC1=CC(=O)CC(C)(C)[C@H]1/C=C/[C@@H](C)O[C@@H]1O[C@H](CO[C@@H]2OC[C@@H](O)[C@H](O)[C@H]2O)[C@@H](O)[C@H](O)[C@H]1O; InChIKey FFYPJOJFUJFYAT-AWZIMYOFSA-N; KEGG C17888
Eriojaposide B (cpd19340): formula C25H40O11, charge 0, mass 516.0; SMILES CC1=CC(=O)CC(C)(C)[C@H]1/C=C/[C@@H](C)O[C@@H]1O[C@H](CO[C@@H]2O[C@@H](C)[C@H](O)[C@@H](O)[C@H]2O)[C@@H](O)[C@H](O)[C@H]1O; InChIKey AFWVBXLXFDAISA-GPRPIQDKSA-N; KEGG C17889
Euscaphic acid (cpd19341): formula C30H47O5, charge -1, mass 488.0; SMILES C[C@@H]1CC[C@]2(C(=O)[O-])CC[C@]3(C)C(=CC[C@@H]4[C@@]5(C)C[C@@H](O)[C@@H](O)C(C)(C)[C@@H]5CC[C@]43C)[C@@H]2[C@]1(C)O; InChIKey OXVUXGFZHDKYLS-QUFHAEKXSA-M; KEGG C17890
Cryptogenin (cpd19342): formula C27H42O4, charge 0, mass 430.0; SMILES C[C@@H](CO)CCC(=O)[C@@H](C)[C@H]1C(=O)C[C@H]2[C@@H]3CC=C4C[C@@H](O)CC[C@]4(C)[C@H]3CC[C@]12C; InChIKey GDKGOXUWEBGZBY-WQTURIIHSA-N; synonyms Kryptogenin; KEGG C17891
Arecatannin B1 (cpd19343): formula C45H38O18, charge 0, mass 866.0; SMILES Oc1cc(O)c2c(c1)O[C@H](c1ccc(O)c(O)c1)[C@H](O)[C@H]2c1c(O)cc(O)c2c1O[C@H](c1ccc(O)c(O)c1)[C@H](O)[C@H]2c1c(O)cc2c(c1O)C[C@H](O)[C@@H](c1ccc(O)c(O)c1)O2; InChIKey PBYRKMXDROOXMU-XKDUFCMJSA-N; KEGG C17892
Arecatannin A2 (cpd19344): formula C60H50O24, charge 0, mass 1154.0; SMILES Oc1cc(O)c2c(c1)O[C@H](c1ccc(O)c(O)c1)[C@H](O)[C@H]2c1c(O)cc(O)c2c1O[C@H](c1ccc(O)c(O)c1)[C@H](O)[C@H]2c1c(O)cc(O)c2c1O[C@H](c1ccc(O)c(O)c1)[C@H](O)[C@H]2c1c(O)cc(O)c2c1O[C@H](c1ccc(O)c(O)c1)[C@@H](O)C2; InChIKey QFLMUASKTWGRQE-MPCJJEQZSA-N; KEGG C17893